AMP biosynthesis via salvage pathway in Brucella melitensis biotype 2 (strain ATCC 23457)

Class: Purine metabolism

Sub-pathway: AMP from ADP
Step 1 of 1: Adenylate kinase, gene adk (BMEA_A1257), UniProt C0RJI0, EC 2.7.4.3
  AMP + ATP = 2 ADP [RHEA:12973]
  Location: Cytoplasm
  Evidence for the pathway: by sequence model
